Causal activity model. Organism: Danio rerio.

1. activity of igfals [mutant phenotype: PMID 32828812]
   is causally upstream of or within dorsal/ventral pattern formation [mutant phenotype: PMID 32828812]

Gene products: igfals

Model: dorsal/ventral pattern formation enabled by igfals (D. rerio)